Mercuric Chloride
Mactra quadrangularis, Comparative Toxicogenomics Database, MeSH D008627

Effects on cell and tissue processes:
- Mercuric Chloride affects regulation of superoxide dismutase activity, in Digestive System (PMID 22678552)
